Fatty acid omega-oxidation
Organism: Bos taurus. WikiPathways WP970.
This pathway was inferred from Homo sapiens pathway WP206 with a 100.0% conversion rate.
Classified as: lipid metabolism disorder; fatty acid degradation pathway; fatty acid metabolic pathway; fatty acid omega degradation pathway

Dodecanoate, or lauric acid, is found in the fats and oils of both plants and animals, especially coconut and palm kernel oil. This pathway shows the degradation of dodecanoate leading to beta oxidation.

How the pathway is wired (the order is not curated; it follows the arrows of the diagram):
1. CH3-(CH2)10-COO- leads to HO-CH-(CH2)10-COO- (promoted by (CYP2E1, CYP3A4, MGC127055 (CYP2D43), CYP1A1, CYP4A11, CYP1A2, CYP2A6 (CYP2A13)))
2. HO-CH-(CH2)10-COO- leads to HOC-(CH2)10-COO- (promoted by (ADH1C, ADH7, ADH1B (ADH1C), ADH6, ADH4, ADH1A (ADH1C)))
3. HOC-(CH2)10-COO- leads to -OOC-(CH2)10-COO- (promoted by (ALDH1A1, ALDH2))
4. -OOC-(CH2)10-COO- leads to Beta Oxidation (dashed line)

Members (13): ADH1C, ALDH1A1, ADH7, CYP2E1, CYP3A4, CYP2D43, CYP1A1, ADH6, ALDH2, ADH4, CYP4A11, CYP1A2, CYP2A13